Participants:
- an N-acyl-15-methylhexadecasphing-4-enine-1-phosphocholine [N-acyl-15-methylhexadecasphing-4-enine-1-phosphocholine]: CHEBI:70775; formula C23H46N2O6PR, charge 0; SMILES *C(=O)N[C@@H](COP(=O)([O-])OCC[N+](C)(C)C)[C@H](O)/C=C/CCCCCCCCCC(C)C
- H2O [water]: CHEBI:15377; formula H2O, charge 0; SMILES O
- an N-acyl-15-methylhexadecasphing-4-enine [N-acyl-15-methylhexadecasphing-4-enine]: CHEBI:70846; formula C18H34NO3R, charge 0; SMILES *C(=O)N[C@@H](CO)[C@H](O)/C=C/CCCCCCCCCC(C)C
- phosphocholine [choline phosphate(1−)]: CHEBI:295975; formula C5H13NO4P, charge -1; SMILES C[N+](C)(C)CCOP(=O)([O-])[O-]
- H(+) [hydron]: CHEBI:15378; formula H, charge 1; SMILES [H+]
Reaction SMILES (left to right): *C(=O)N[C@@H](COP(=O)([O-])OCC[N+](C)(C)C)[C@H](O)/C=C/CCCCCCCCCC(C)C.[H]O[H]>>*C(=O)N[C@@H](CO)[C@H](O)/C=C/CCCCCCCCCC(C)C.C[N+](C)(C)CCOP(=O)([O-])[O-].[H+]
Status: approved, chemically balanced.

Enzymes curated in Swiss-Prot (4 proteins, 1 organisms):
- Caenorhabditis elegans: T27F6.6, Putative neutral sphingomyelinase (O45870; physiological direction left-to-right; curator inference); asm-1, Sphingomyelin phosphodiesterase 1 (Q10916; physiological direction left-to-right; curator inference; PMID:9603947); asm-2, Sphingomyelin phosphodiesterase 2 (Q23498; physiological direction left-to-right; curator inference; PMID:9603947); asm-3, Putative sphingomyelin phosphodiesterase asm-3 (Q9UAY4; physiological direction left-to-right; curator inference)

Literature: PMID:9603947

These participants make up RHEA:34739: an N-acyl-15-methylhexadecasphing-4-enine-1-phosphocholine + H2O = an N-acyl-15-methylhexadecasphing-4-enine + phosphocholine + H(+)
